LRP5+FZD10
Organism: Homo sapiens

Ligands in cell-cell communication lists:
1. WNT1 (Proto-oncogene Wnt-1): listed by CellPhoneDB v5; Signaling by WNT; ligand-receptor; PMID 24532711
2. WNT11 (Protein Wnt-11): listed by CellPhoneDB v5; Signaling by WNT; ligand-receptor; PMID 24532711
3. WNT16 (Protein Wnt-16): listed by CellPhoneDB v5; Signaling by WNT; ligand-receptor; PMID 24532711
4. WNT2 (Protein Wnt-2): listed by CellPhoneDB v5; Signaling by WNT; ligand-receptor; PMID 24532711
5. WNT2B (Protein Wnt-2b): listed by CellPhoneDB v5; Signaling by WNT; ligand-receptor; PMID 24532711
6. WNT3 (Proto-oncogene Wnt-3): listed by CellPhoneDB v5; Signaling by WNT; ligand-receptor; PMID 24532711
7. WNT3A (Protein Wnt-3a): listed by CellPhoneDB v5; Signaling by WNT; ligand-receptor; PMID 24532711
8. WNT4 (Protein Wnt-4): listed by CellPhoneDB v5; Signaling by WNT; ligand-receptor; PMID 24532711
9. WNT5A (Protein Wnt-5a): listed by CellPhoneDB v5; Signaling by WNT; ligand-receptor; PMID 24532711
10. WNT5B (Protein Wnt-5b): listed by CellPhoneDB v5; Signaling by WNT; ligand-receptor; PMID 24532711
11. WNT6 (Protein Wnt-6): listed by CellPhoneDB v5; Signaling by WNT; ligand-receptor; PMID 24532711
12. WNT7A (Protein Wnt-7a): listed by CellPhoneDB v5; Signaling by WNT; ligand-receptor; PMID 24532711
13. WNT7B (Protein Wnt-7b): listed by CellPhoneDB v5; Signaling by WNT; ligand-receptor; PMID 24032637
14. WNT8A (Protein Wnt-8a): listed by CellPhoneDB v5; Signaling by WNT; ligand-receptor; PMID 24532711
15. WNT8B (Protein Wnt-8b): listed by CellPhoneDB v5; Signaling by WNT; ligand-receptor; PMID 24532711
16. WNT9A (Protein Wnt-9a): listed by CellPhoneDB v5; Signaling by WNT; ligand-receptor; PMID 24532711
17. WNT9B (Protein Wnt-9b): listed by CellPhoneDB v5; Signaling by WNT; ligand-receptor; PMID 24532711